Disease-associated regulation of gene expression by resveratrol: Special focus on the PI3K/AKT signaling pathway
Disease-associated regulation of gene expression by resveratrol: Special focus on the PI3K/AKT signaling pathway. Soudeh Ghafouri-Fard, et al. Cancer Cell Int. 2022;22:298. PMC9524725, F2

Resveratrol could activate the PI3K/AKT pathway []. On the other hand, this mentioned pathway could increase the Nrf2 translocation, finally induce transcription of anti-oxidative enzymes involved in inhibiting apoptosis. Moreover, GSK-3β could inhibit the Nrf2-ARE, then the transcription of antioxidant enzymes is induced. Interestingly, resveratrol by inactivating JAK-STAT or the NF-kB pathways could decrease ROS production and cell death [, ]

Automatic matches of the figure's words to Homo sapiens gene names (unchecked): PIK3CA, PIK3CB, PIK3CD, PIK3CG, PIK3R3, PIK3R4, PIK3R5, PIK3R6, PIK3R1, PIK3R2, AKT1, AKT2, AKT3, GABPA, NFE2L2, KEAP1, SOD1, SOD2, SOD3, SLCO6A1, GSTK1, GSTA1, GSTA2, GSTA3, GSTA4, GSTA5, GSTM1, GSTM2, GSTM3, GSTM4, GSTM5, GSTO1, GSTO2, GSTP1, GSTT1, GSTT2, GSTZ1, GSTT2B, JAK1, JAK2, JAK3, TYK2, SOAT1, STAT1, STAT2, STAT3, STAT4, STAT6, STAT5A, STAT5B, NFKB1, TNF, NOS2, ISYNA1
